RCOR2: pathway-derived functional interactions
Reactome functional interaction network. Organism: Homo sapiens.

- RCOR2 is acted on by [expression control] CTCF, ZBTB7A.